Arsenic metabolic pathway
Folate, Homocysteine, and Arsenic Metabolism in Arsenic-Exposed Individuals in Bangladesh. Mary V. Gamble, et al. Environ Health Perspect. 2005 Dec;113(12):1683-1688. PMC1314905, F1

Arsenic metabolic pathway. Arsenate is reduced to arsenite in a reaction thought to be dependent on GSH or other endogenous reductants. Abbreviations: GSH, glutathione; GSSG, glutathione disulfide; GST, glutathione-S-transferase; SAH, S-adenosylhomocysteine; SAM, S-adenosylmethionine; TR, thioredoxin reductase. Arsenite then undergoes an oxidative methylation, with SAM as the methyl donor, forming MMAV and SAH. MMAV is reduced to MMAIII before a subsequent oxidative methylation step yielding DMAV and SAH. Little is known regarding in vivo reduction of DMAV to DMAIII. Enzymes capable of catalyzing the illustrated reactions include Cyt19 (), arsenite methyltransferase and methy-larsonite methyltransferase (two activities of one enzyme) (), and MMAV reductase (also known as GST-Ω) ().
